Redox regulation of chloroplast metabolism
Redox regulation of chloroplast metabolism. Francisco Javier Cejudo, et al. Plant Physiol. 2021 May;186(1):9-21. PMC8154093, F1

NADPH and hydrogen peroxide at the crossroad of chloroplast antioxidant and thiol-dependent redox regulatory systems. FDX, the final acceptor of the photosynthetic electron transport chain, fuels reducing equivalents to plastid thioredoxins (TRXs) with the participation of FTR. NADPH, which can be produced from sugars by the oxidative pentose phosphate pathway (OPPP), is also generated from FDX by the action of FDX–NADP reductase (FNR). Photosynthesis inevitably produces ROS including superoxide anion (), which is converted to hydrogen peroxide (H2O2) by Cu/Zn- and Fe-dependent SODs. ASC provides reducing equivalents to scavenge H2O2 via ASC peroxidase (APX), producing oxidized intermediates MDA and DHA. Regeneration of ASC via MDAR and DHAR uses reduced GSH hence yielding oxidized GSH (GSSG), which is reduced back to GSH by an NADPH-dependent GR. Plastids harbor an additional group of hydrogen peroxide scavenging enzymes, TPXs, which include PRXs and GPXs (see ). The scheme only represents the most abundant plastid TPX, 2-Cys PRX (2CP), which is predominantly reduced by NADPH-dependent NTRC, and, with lower efficiency (denoted by a thinner arrow), by TRXs.
